CellML model, repository ModelEngineering/ExplorerSB: Modelling Sarcoplasmic Reticulum Calcium APTase and its Regulation in Cardiac Myocytes

Publication: PMID 19414452

This CellML model runs in PCenv, COR and OpenCell to recreate the published results. This model only describes the standalone SERCA pump, and is based on the original matlab code dy_buffering_serca. Other versions of this model couple the SERCA pump to a reduced cardiac myocyte model.
ABSTRACT: When developing large-scale mathematical models of physiology, some reduction in complexity is necessarily required to maintain computational efficiency. A prime example of such an intricate cell is the cardiac myocyte. For the predictive power of the cardiomyocyte models, it is vital to accurately describe the calcium transport mechanisms, since they essentially link the electrical activation to contractility. The removal of calcium from the cytoplasm takes place mainly by the Na(+)/Ca(2+) exchanger, and the sarcoplasmic reticulum Ca(2+) ATPase (SERCA). In the present study, we review the properties of SERCA, its frequency-dependent and beta-adrenergic regulation, and the approaches of mathematical modelling that have been used to investigate its function. Furthermore, we present novel theoretical considerations that might prove useful for the elucidation of the role of SERCA in cardiac function, achieving a reduction in model complexity, but at the same time retaining the central aspects of its function. Our results indicate that to faithfully predict the physiological properties of SERCA, we should take into account the calcium-buffering effect and reversible function of the pump. This 'uncomplicated' modelling approach could be useful to other similar transport mechanisms as well.
The original paper reference is cited below:
Modelling Sarcoplasmic Reticulum Calcium APTase and its Regulation in Cardiac Myocytes, Jussi T. Koivumaki, Jouni Takalo, Topi Korhonen, Pasi Tavi, Matti Weckstrom, 2009, Phil. Trans. R. Soc. A, volume 367, 2181-2202. PubMed ID: 19414452

Component general_parameters
  values: Ca_cyt = 0.25 uM, Ca_NSR = 760 uM, CaMKII_reg = 0
Component serca_parameters
  values: SERCA_TOT = 47 uM, PSR = 1, Kmf_PLBKO = 0.15 uM, Kmf_PLB = 0.15 uM, Kmr_PLBKO = 2500 uM, Kmr_PLB = 1110 uM
  EC_50_fwd = (Kmf_PLBKO + Kmf_PLB * PSR) * (1 + 0.27 * CaMKII_reg)
  EC_50_rev = Kmr_PLBKO - Kmr_PLB * PSR
Component transition_parameters
  values: br_serca_sr = 0.00625 per msec
  br_cyt_serca = 1000 * br_serca_sr
  k_cyt_serca = br_cyt_serca * (1 + 0.7 * CaMKII_reg)
  k_serca_cyt = EC_50_fwd^2 * br_cyt_serca
  k_serca_sr = br_serca_sr * (1 + 0.7 * CaMKII_reg)
  k_sr_serca = br_serca_sr / EC_50_rev^2
Component calcium_fluxes
  J_cyt_serca = k_cyt_serca * Ca_cyt^2 * (SERCA_TOT - Ca_serca) - k_serca_cyt * Ca_serca
  J_serca_sr = k_serca_sr * Ca_serca - k_sr_serca * Ca_NSR^2 * (SERCA_TOT - Ca_serca)
Component calcium_bound_serca
  values: Ca_serca = 12 uM
  d(Ca_serca)/dtime = J_cyt_serca - J_serca_sr